Pathway figure: Mechanisms of double-strand break repair in somatic mammalian cells
Paper: Mechanisms of double-strand break repair in somatic mammalian cells. Andrea J. Hartlerode, et al. Biochem J. ;423(2):157-168. PMC2983087, F2
Possible Homo sapiens genes, matched automatically to the figure's text: BARD1, BRCA1, PALB2, RAD51, BRCA2

Caption: (A) Induction of a DSB is recognized by the MRN complex, which tethers the DNA ends together and participates in end processing. The CtIP–BRCA1–BARD1 complex co-operates with the MRN complex to aid in end resection. ssDNA is initially bound by the ssDNA-binding protein RPA to keep the ssDNA from forming secondary structures. BRCA1/BARD1 promotes accumulation of BRCA2 via PALB2. (B) BRCA2 catalyses the nucleation of Rad51 on to the free 5′ end of a dsDNA–ssDNA junction. Once the Rad51 filament is assembled it captures duplex DNA and searches for homology. (C) The SDSA model predicts that a migrating D loop fails to capture the second DNA end and, following extension, the invading strand is displaced and anneals with the resected second end. (D) The DSB repair model predicts that the second DNA end is captured by annealing to the extended D loop, forming two HJs. (E) The double HJ structure is then resolved to yield either crossover or non-crossover products. (F) The SSA pathway: a break near one of two direct repeat sequences leads to annealing of complementary strands from each repeated sequence. The product of this repair event contains a single copy of the repeat with a deletion of the intervening sequences. (G) BIR occurs when the 3′ end of the invading strand leads to the formation of a replication fork, potentially copying long tracts from the donor DNA molecule. Dotted arrows indicate new DNA synthesis.
